ZINC69391
Homo sapiens, Comparative Toxicogenomics Database, MeSH C000595961

ZINC69391 results in increased expression of mRNA:
- BCL2, BCL2L1 (PMID 29228706)

ZINC69391 affects the expression of mRNA:
- CXCL8, MCL1 (PMID 29228706)

ZINC69391 results in increased expression of protein:
- BCL2 (PMID 29228706)

ZINC69391 results in increased cleavage of protein:
- CASP8 (PMID 29228706)

ZINC69391 results in increased activity of protein:
- CASP9 (PMID 29228706)

ZINC69391 analog results in decreased activity of protein:
- RAC1 (PMID 29228706)

ZINC69391 results in decreased activity of protein:
- RAC1 (PMID 29228706)

Interactions in context:
- ZINC69391 results in increased activity of and results in increased cleavage of CASP3 protein (PMID 29228706)

Effects on cell and tissue processes:
- ZINC69391 analog results in increased apoptotic process, in Lymphocytes, Tumor Cells, Cultured (PMID 29228706)
- ZINC69391 results in increased apoptotic process, in Leukocytes, Mononuclear, Tumor Cells, Cultured (PMID 36009428)
- ZINC69391 results in increased apoptotic process, in U937 Cells (PMID 29228706)
- ZINC69391 results in increased apoptotic process, in HL-60 Cells (PMID 29228706)
- ZINC69391 results in increased apoptotic process, in Macrophages, Cell Line, Tumor (PMID 29228706)
- ZINC69391 results in decreased cell population proliferation, in Leukocytes, Mononuclear, Tumor Cells, Cultured (PMID 36009428)
- ZINC69391 analog results in decreased cellular metabolic process, in U937 Cells (PMID 29228706)
- ZINC69391 analog results in decreased cellular metabolic process, in HL-60 Cells (PMID 29228706)
- ZINC69391 analog results in decreased cellular metabolic process, in Jurkat Cells (PMID 29228706)
- ZINC69391 analog results in decreased cellular metabolic process, in Macrophages, Cell Line, Tumor (PMID 29228706)
- ZINC69391 results in decreased cellular metabolic process, in U937 Cells (PMID 29228706)
- ZINC69391 results in decreased cellular metabolic process, in HL-60 Cells (PMID 29228706)
- ZINC69391 results in decreased cellular metabolic process, in Macrophages, Cell Line, Tumor (PMID 29228706)
- ZINC69391 results in decreased cellular metabolic process, in Jurkat Cells (PMID 29228706)
- [ZINC69391 affects mitotic cell cycle process] which results in increased G0 to G1 transition, in HL-60 Cells (PMID 29228706)
- [ZINC69391 affects mitotic cell cycle process] which results in increased G0 to G1 transition, in Macrophages, Cell Line, Tumor (PMID 29228706)
- [ZINC69391 affects mitotic cell cycle process] which results in increased G0 to G1 transition, in Jurkat Cells (PMID 29228706)
- [ZINC69391 affects mitotic cell cycle process] which results in increased G0 to G1 transition, in U937 Cells (PMID 29228706)
- [ZINC69391 affects mitotic cell cycle process] which results in increased G2/M transition of mitotic cell cycle, in HL-60 Cells (PMID 29228706)
- [ZINC69391 affects mitotic cell cycle process] which results in increased G2/M transition of mitotic cell cycle, in Macrophages, Cell Line, Tumor (PMID 29228706)
- ZINC69391 affects mitotic cell cycle process, in HL-60 Cells (PMID 29228706)
- ZINC69391 affects mitotic cell cycle process, in Macrophages, Cell Line, Tumor (PMID 29228706)
- ZINC69391 affects mitotic cell cycle process, in Jurkat Cells (PMID 29228706)
- ZINC69391 affects mitotic cell cycle process, in U937 Cells (PMID 29228706)
- ZINC69391 results in increased necrotic cell death, in Leukocytes, Mononuclear, Tumor Cells, Cultured (PMID 36009428)
- ZINC69391 affects regulation of mitochondrial membrane potential, in HL-60 Cells, Mitochondria (PMID 29228706)
- ZINC69391 affects regulation of mitochondrial membrane potential, in Macrophages, Cell Line, Tumor, Mitochondria (PMID 29228706)
